ERK1/2 activity in the D-quadrant embryonic organiser is an ancestral spiralian trait
ERK1/2 is an ancestral organising signal in spiral cleavage. Océane Seudre, et al. Nat Commun. 2022;13:2286. PMC9050690, F9

a Schematic model of FGFR/ERK1/2 activity in the 4d micromere during late spiral cleavage in O. fusiformis. At 4 h post fertilisation (hpf), di-phosphorylated ERK1/2 (di-P-ERK1/2) is enriched in the apical most micromeres (1q111). At 5 hpf, an unidentified signal activates FGF receptor which di-phosphorylates ERK1/2 in the 4d micromere. This activates cdx and delta in 4d (becoming the endomesodermal precursor), which also correlates with 4d arresting its cell cycle progression, as 4a–4c cleave. ERK1/2 activation in 4d is required to limit anterior genes (e.g., gsc) to the A–C quadrants, yet the exact nature of this interaction is unclear (dotted lines). In addition, ERK1/2 activity in 4d induces the expression of a battery of genes in the D-quadrant and part of the C-quadrant that probably induces lateral mesodermal and posterodorsal fates, ultimately controlling axial elongation. Beginning at this stage, the Notch-Delta pathway is required for normal posterodorsal development and might contribute to transmit the inductive activity of 4d cell to neighbouring cells (dotted line). b Schematic drawings of embryos at the time of anteroposterior axial elongation in different bilaterian lineages, with the interactions between FGFR, ERK1/2 and some of the candidate genes identified in this study in each lineage depicted to the left. The similar involvement of ERK1/2 activation in the specification of the D-quadrant embryonic organiser in O. fusiformis and other molluscan embryos suggests that the presence of an ERK1/2 positive embryonic organiser is a shared ancestral trait to spiral cleavage. More broadly, ERK1/2 activity induces the expression of a set of genes and signalling pathways that are repeatedly involved in axial patterning and posterior trunk growth in bilaterian embryos. While axial organisation and the formation of a posterior elongation centre are most often spatially and temporally uncoupled in most bilaterian lineages, they become integrated into a single developmental process of embryonic organising activity (i.e., the specification of the D-quadrant embryonic organiser) in spiralians. Drawings are not to scale. A anterior, P posterior, D dorsal, V ventral.

Automatic matches of the figure's words to Homo sapiens gene names (unchecked): DESI1, SLC35G1, GSC, FGFR1, FGFR2, FGFR3, FGFR4, FGFRL1, NOTCH1, NOTCH2, NOTCH3, NOTCH4, PSMB6, YY1, DLL1, EPHB2, MAPK1, MAPK3, WNT1, WNT2, WNT2B, WNT3, WNT3A, WNT4, WNT6, WNT7A, WNT7B, WNT8A, WNT8B, WNT9A, WNT9B, WNT10A, WNT10B, WNT11, WNT16, WNT5A, WNT5B, FGF1, FGF2, FGF3, FGF4, FGF5, FGF6, FGF7, FGF8, FGF9, FGF10, FGF11, FGF12, FGF13, FGF14, FGF16, FGF17, FGF18, FGF19, FGF20, FGF21, FGF22, FGF23
